Curated chemical-gene interactions, Comparative Toxicogenomics Database
Organism: Torpedo marmorata

The compound affects the activity of protein:
- ACHE (PMID 3075)

Interactions in context:
- ACHE protein results in increased hydrolysis of the compound (PMID 3075)

Compound: Methacholine Chloride (MeSH D016210)
